Reactions recorded in ECMDB (Escherichia coli K-12 MG1655)

UDP-N-acetyl-α-D-muramate + L-Alanine + Adenosine triphosphate => Adenosine diphosphate + Phosphate + Hydrogen ion + UDP-N-Acetylmuramoyl-L-alanine + ADP
Undecaprenyl-diphospho-N-acetylmuramoyl-L-alanyl-D-glutamyl-meso-2,6-diaminopimeloyl-D-alanyl-D-alanine + Uridine diphosphate-N-acetylglucosamine => Uridine 5'-diphosphate + Hydrogen ion + lipid II(A) (PW_R003453)
S-adenosyl-L-methionine + Coproporphyrinogen III => 5'-Deoxyadenosine + L-Methionine + Carbon dioxide + Protoporphyrinogen IX (PW_R003483)
Adenosine diphosphate + propanoyl phosphate + ADP + Propanoyl phosphate => Adenosine triphosphate + Propionic acid (PW_R003495)
Sucrose + Water <=> D-Fructose + D-Glucose (PW_R003504)
D-Fructose + Adenosine triphosphate => D-tagatofuranose 6-phosphate + Adenosine diphosphate + Hydrogen ion + ADP (PW_R003505)
Alpha-D-glucose 1-phosphate + Amylose <=> Phosphate + Glycogen
Alpha-D-glucose 6-phosphate <=> Alpha-D-glucose 1-phosphate (PW_R003510)
Alpha-D-glucose 1-phosphate + Adenosine triphosphate + Hydrogen ion => ADP-Glucose + Pyrophosphate (PW_R003511)
UDP-Glucose + Alpha-D-glucose 6-phosphate => Uridine 5'-diphosphate + Trehalose 6-phosphate + Hydrogen ion (PW_R003513)
Trehalose 6-phosphate + Water => Phosphate + α,α-trehalose (PW_R003514)
Glycogen + Phosphate => Alpha-D-glucose 1-phosphate + Dextrin
α-D-glucose 6-phosphate + Mannose 6-phosphate => Alpha-D-glucose 1-phosphate (PW_R003556)
Water + Adenosine triphosphate + Pyruvic acid => Adenosine monophosphate + Phosphate + 2 Hydrogen ion + Phosphoenolpyruvic acid
Isopentenyl pyrophosphate <=> Dimethylallylpyrophosphate
Dimethylallylpyrophosphate + Isopentenyl pyrophosphate => Pyrophosphate + Geranyl-PP
Geranyl-PP + Isopentenyl pyrophosphate => Pyrophosphate + Farnesyl pyrophosphate
4-Hydroxybenzoic acid + Octaprenyl diphosphate => Pyrophosphate + 3-Octaprenyl-4-hydroxybenzoate (PW_R003716)
2-Octaprenylphenol + Hydrogen ion + NADPH + Oxygen => NADP + Water + 2-Octaprenyl-6-hydroxyphenol (PW_R003718)
D-Alanine + Water + an electron-transfer quinone => Ammonium + Pyruvic acid + electron-transfer quinol (PW_R003733)
acyl-[acp] + LPA(18:0/0:0) => PA(18:0/18:0) + a holo-[acyl-carrier protein] (PW_R003736)
L-Serine + CDP-1,2-Dioctadecanoylglycerol => Hydrogen ion + Cytidine monophosphate + PS(18:0/18:0)
PG(18:0/18:0) => Glycerol + CL(16:0/16:0/16:0/16:1(9Z)) (PW_R003743)
Adenosine triphosphate + Coenzyme A + Caproic acid => Adenosine monophosphate + Hexanyl-CoA
3-Hydroxybutyryl-CoA => Crotonoyl-CoA (PW_R003767)
(S)-Hydroxydecanoyl-CoA => (2E)-Decenoyl-CoA (PW_R003772)
trans-2-Hexenoyl-CoA <= (S)-Hydroxyhexanoyl-CoA (PW_R003777)
(3Z)-Dodec-3-enoyl-CoA => (2E)-Dodecenoyl-CoA (PW_R003782)
(S)-3-Hydroxytetradecanoyl-CoA => (2E)-Tetradecenoyl-CoA (PW_R003787)
(S)-Hydroxyoctanoyl-CoA => (2E)-Octenoyl-CoA (PW_R003792)
(S)-3-Hydroxyhexadecanoyl-CoA => (2E)-Hexadecenoyl-CoA (PW_R003797)
(S)-3-Hydroxyoctadecanoyl-CoA => trans-Octadec-2-enoyl-CoA + Trans-Octadec-2-enoyl-CoA (PW_R003802)
LPA(18:1(9Z)/0:0) + acyl-[acp] => DG(22:6(4Z,7Z,10Z,13Z,16Z,19Z)/18:1(11Z)/0:0) + a holo-[acyl-carrier protein] (PW_R003813)
Glycerol 3-phosphate + Octadecenoyl-CoA (N-C18:1CoA) => LPA(18:1(9Z)/0:0) + Coenzyme A
CDP-DG(18:1(9Z)/18:0) + L-Serine => Hydrogen ion + Cytidine monophosphate + PS(18:1(9Z)/18:0)
Bilirubin diglucuronide + Water => D-Glucuronic acid + Ribitol (PW_R003834)
D-Ribulose + Adenosine triphosphate => Adenosine diphosphate + Hydrogen ion + D-Ribulose-1-phosphate + ADP (PW_R003841)
D-Ribulose 5-phosphate => 1-Deoxy-L-glycero-tetrulose 4-phosphate + Formic acid + Hydrogen ion
PG(14:0/16:0) => CL(14:0/16:0/14:0/16:0) + Glycerol (PW_R003863)
2 PG(16:1(9Z)/16:1(9Z)) => Glycerol + cardiolipin (tetrahexadec-9-enoyl, n-C16:1)
PE(17:0cycw7c/17:0cycw7c) + PG(15:0/16:1) => CL(15:0cyclo/16:0/17:0cycw7c/17:0cycw7c) + Ethanolamine (PW_R003975)
PG(16:1(9Z)/16:1(9Z)) + PE(15:0/19:iso) => Ethanolamine + CL(15:0cyclo/16:1(9Z)/16:1(9Z)/19:0cycv8c) (PW_R003998)
PG(18:1(9Z)/18:1(9Z)) + PE(16:0/15:0) => Ethanolamine + CL(15:0cyclo/16:1(9Z)/18:1(9Z)/18:1(9Z)) (PW_R004004)
PG(18:1(9Z)/18:1(9Z)) + PE(15:0/14:0) => Ethanolamine + CL(15:0cyclo/18:1(9Z)/18:1(9Z)/14:0) (PW_R004043)
PE(19:iso/19:iso) + PG(14:0/16:0) => Ethanolamine + CL(16:0/14:0/19:0cycv8c/19:0cycv8c)
PGP(16:0/16:0) + Water => PG(10:0/19:iso) + Phosphate
PG(16:0/16:0) + PE(17:0/19:0) => Ethanolamine + CL(16:0/16:0/19:0cycv8c/17:0cycw7c) (PW_R004193)
2 PG(16:0/14:0) => Glycerol + CL(19:0cycv8c/15:0cyclo/15:0cyclo/17:0cycw7c) (PW_R004198)
CDP-DG(19:1(9Z)/18:1(9Z)) + L-Serine => Cytidine monophosphate + Hydrogen ion + PS(19:0/17:0)
PG(16:1(9Z)/16:1(9Z)) + PE(16:0/18:1(9Z)) => Ethanolamine + CL(16:0/16:1(9Z)/18:1(9Z)/16:1(9Z)) (PW_R004238)
PE(17:0cycw7c/17:0cycw7c) + PG(16:0/14:0) => Ethanolamine + CL(16:0/17:0cycw7c/14:0/17:0cycw7c) (PW_R004249)
PG(16:0/16:0) + PE(14:0/18:1(9Z)) => Ethanolamine + CL(16:0/18:1(9Z)/16:0/14:0) (PW_R004269)
PG(16:0/16:0) + PE(18:1(9Z)/19:iso) => Ethanolamine + CL(16:0/18:1(9Z)/16:0/19:0cycv8c) (PW_R004272)
PGP(18:0/18:0) + Water => PG(16:1(9Z)/18:1(9Z)) + Phosphate
PG(16:1(9Z)/16:1(9Z)) + PE(15:0/16:0) => Ethanolamine + CL(16:1(9Z)/15:0cyclo/16:1(9Z)/16:0) (PW_R004369)
PG(16:1(9Z)/18:1(9Z)) + PE(15:0/15:0) => CL(16:1(9Z)/15:0cyclo/18:1(9Z)/15:0cyclo) + Ethanolamine (PW_R004377)
PE(17:0/16:0) + PG(16:0/16:0) => Ethanolamine + CL(17:0cycw7c/18:1(9Z)/17:0cycw7c/17:0cycw7c) (PW_R004380)
PE(16:0/18:0) + PG(16:0/17:0) => Ethanolamine + CL(17:0cycw7c/18:1(9Z)/17:0cycw7c/19:0cycv8c) (PW_R004385)
2 PG(10:0/19:iso) => Glycerol + CL(18:1(9Z)/16:0/14:0/16:0) (PW_R004503)
2 PG(16:0/14:0) => Glycerol + CL(18:1(9Z)/16:1(9Z)/14:0/18:1(9Z))